Regulatory module: Module M62: regulation of transcription, DNA-templated
Species: Escherichia coli str. K-12 substr. MG1655
Database: Abasy Atlas
Enriched processes: regulation of transcription, DNA-templated (GO:0006355, q = 2.5e-02); mRNA catabolic process (GO:0006402, q = 4.8e-02); negative regulation of translation (GO:0017148, q = 4.0e-02); cellular response to amino acid starvation (GO:0034198, q = 1.5e-02)
Method: natural decomposition of the regulatory network into locally independent modules

Genes:
- RelB-RelE
- hokD: Qin prophage; small toxic polypeptide
- relB: RelB Qin prophage; antitoxin of the RelE-RelB toxin-antitoxin system and DNA binding transcriptional repressor
- relE: Qin prophage; toxin of the RelE-RelB toxin-antitoxin system and cofactor to enhance the repressor activity of RelB
